Ethanolamine Metabolism (SMP0002106, PW002094)

Organism: Escherichia coli
Category: Metabolite Pathway / Metabolic

Summary:
Ethanolamine, in E. coli, is produced through phospholipid biosynthesis. Once in the cytosol it can be used to produce acetaldehyde by reacting with ethanolamine ammonia-lyase resulting in the release of ammonium and acetaldehyde.

Steps:
1. Ethanolamine => Ammonium + Acetaldehyde; catalysed by ethanolamine ammonia-lyase (eutB, eutC); EC 4.3.1.7

Linked pathways:
Phospholipid Biosynthesis CL(16:0/14:0/14:0/14:0) (SMP0001220) via Ethanolamine

Proteins:
Ethanolamine ammonia-lyase light chain (eutC, P19636); Ethanolamine ammonia-lyase heavy chain (eutB, P0AEJ6)

Metabolites:
Acetaldehyde; Ammonium; Ethanolamine

References:
PMID 1090845, PMID 6374020, PMID 6376700, PMID 16585748, PMID 784902, PMID 9205837, PMID 9278503, PMID 16738553